Reaction: 4 Semidione + 2 H2O = 4 catechol + O2
Not balanced or not checked.
Compounds:
- Semidione (MNXM730661; seedM:cpd12695)
- H2O (WATER; mnx:WATER), H2O, charge 0, SMILES [H]O[H]
- catechol (MNXM731896; chebi:18135), C6H6O2, charge 0, SMILES OC1=CC=CC=C1O
- O2 (MNXM735438; chebi:15379), O2, charge 0, SMILES O=O

The same reaction in each source database:
- ModelSEED: O2 + 4 Benzenediol = 2 H2O + 4 Semidione
- ModelSEED: O2 + 4 Catechol = 2 H2O + 4 Semidione

Names: Benzenediol:oxygen oxidoreductase; R00083; laccase
EC numbers: 1.10.3.2 (laccase)
Source identifiers: ModelSEED rxn14241, ModelSEED rxn39258
MetaNetX MNXR146842
